Diethylhexyl Phthalate
Sus scrofa, Comparative Toxicogenomics Database, MeSH D004051

Effects on cell and tissue processes:
- Diethylhexyl Phthalate results in increased apoptotic process, in Seminiferous Tubules (PMID 34425191)
- Diethylhexyl Phthalate affects C21-steroid hormone metabolic process, in Serum (PMID 34425191)
- [Diethylhexyl Phthalate affects C21-steroid hormone metabolic process] which results in decreased abundance of Pregnenolone, in Serum (PMID 34425191)
- Diethylhexyl Phthalate affects germ cell migration, in Seminiferous Tubules (PMID 34425191)
- Diethylhexyl Phthalate affects progesterone metabolic process, in Serum (PMID 34425191)
- [Diethylhexyl Phthalate affects progesterone metabolic process] which affects the abundance of Progesterone, in Serum (PMID 34425191)
